# Claudin;StructuralAndAdhesion
Organism: Homo sapiens
Source: Surfaceome, subclasses

Members (18):
- CLDN1, CLDN10, CLDN11, CLDN12, CLDN15, CLDN16, CLDN18, CLDN19, CLDN2, CLDN20, CLDN22, CLDN24, CLDN3, CLDN4, CLDN6, CLDN7, CLDN8, CLDN9